# Actin thin filament, muscle contraction
KEGG network element N01818, Homo sapiens
Type: Reference

Definition
Ca2+ -> (TNNC+TNNI+TNNT) -| TPM -| ACTA/C == MYH == Myosin_thick_filament

Steps
(1) Ca2+ (Calcium cation) activates (TNNC+TNNI+TNNT) ((TNNC1+TNNI1+TNNT1), (TNNC2+TNNI2+TNNT3), (TNNC1+TNNI3+TNNT2)).
(2) (TNNC+TNNI+TNNT) inhibits TPM (TPM1, TPM2, TPM3).
(3) TPM inhibits ACTA/C (ACTA1, ACTC1).
(4) ACTA/C forms a complex with MYH (MYH1, MYH2, MYH3, MYH4, MYH6, MYH7, MYH7B, MYH8, MYH11, MYH13, MYH15).
(5) MYH forms a complex with Myosin_thick_filament.

Metabolites
Calcium cation (C00076)

Genes
TNNC1; troponin C1, slow skeletal and cardiac type (GeneID 7134)
TNNC2; troponin C2, fast skeletal type (GeneID 7125)
TNNI1; troponin I1, slow skeletal type (GeneID 7135)
TNNI2; troponin I2, fast skeletal type (GeneID 7136)
TNNI3; troponin I3, cardiac type (GeneID 7137)
TNNT1; troponin T1, slow skeletal type (GeneID 7138)
TNNT2; troponin T2, cardiac type (GeneID 7139)
TNNT3; troponin T3, fast skeletal type (GeneID 7140)
TPM1; tropomyosin 1 (GeneID 7168)
TPM2; tropomyosin 2 (GeneID 7169)
TPM3; tropomyosin 3 (GeneID 7170)
ACTA1; actin alpha 1, skeletal muscle (GeneID 58)
ACTC1; actin alpha cardiac muscle 1 (GeneID 70)
MYH1; myosin heavy chain 1 (GeneID 4619)
MYH2; myosin heavy chain 2 (GeneID 4620)
MYH3; myosin heavy chain 3 (GeneID 4621)
MYH4; myosin heavy chain 4 (GeneID 4622)
MYH6; myosin heavy chain 6 (GeneID 4624)
MYH7; myosin heavy chain 7 (GeneID 4625)
MYH7B; myosin heavy chain 7B (GeneID 57644)
MYH8; myosin heavy chain 8 (GeneID 4626)
MYH11; myosin heavy chain 11 (GeneID 4629)
MYH13; myosin heavy chain 13 (GeneID 8735)
MYH15; myosin heavy chain 15 (GeneID 22989)

Network maps
Cytoskeleton in muscle cells (nt06539)

Pathways
Cytoskeleton in muscle cells (hsa04820)

References
Henderson CA et al. Overview of the Muscle Cytoskeleton. Compr Physiol 7:891-944 (2017) doi:10.1002/cphy.c160033
Smith LR et al. Systems analysis of biological networks in skeletal muscle function. Wiley Interdiscip Rev Syst Biol Med 5:55-71 (2013) doi:10.1002/wsbm.1197
